Organism: Homo sapiens
Source: CollecTRI2
Regulator class: DNA-binding transcription factor
Content: signed links from curated resources and from text mining of abstracts (ExTRI2); counts in brackets are statements of an increase or a decrease

Activated targets (22):
- NEUROG3 (neurogenin 3): ExTRI2; PMID 24679876
- ASCL1 (achaete-scute family bHLH transcription factor 1): ExTRI2 (2 up, 0 down); PMID 31727771
- POU5F1 (POU class 5 homeobox 1): ExTRI2 (3 up, 0 down); PMID 23272250, 24679876, 30685712
- HIF1A (hypoxia inducible factor 1 subunit alpha): ExTRI2; PMID 25162518
- HCN4 (hyperpolarization activated cyclic nucleotide gated potassium channel 4): ExTRI2; PMID 32234357
- CCND1 (cyclin D1): ExTRI2; PMID 29028222, 33436536
- BCL2 (BCL2 apoptosis regulator): ExTRI2; PMID 27008505
- RET (ret proto-oncogene): ExTRI2; PMID 24679876
- ETS1 (ETS proto-oncogene 1, transcription factor): ExTRI2; PMID 35581421
- THY1 (Thy-1 cell surface antigen): ExTRI2; PMID 24679876
- VEGFA (vascular endothelial growth factor A): ExTRI2 (6 up, 0 down); PMID 24716659, 25162518
- ACTA1 (actin alpha 1, skeletal muscle): ExTRI2 (2 up, 0 down); PMID 24068189
- VIM (vimentin): ExTRI2 (2 up, 0 down); PMID 24068189
- IGF2BP2 (insulin like growth factor 2 mRNA binding protein 2): ExTRI2; PMID 25537453
- ROCK1 (Rho associated coiled-coil containing protein kinase 1): ExTRI2; PMID 36566915
- ESR2 (estrogen receptor 2): ExTRI2; PMID 24679876
- DICER1 (dicer 1, ribonuclease III): ExTRI2; PMID 28138513
- COPB2 (coat protein complex I subunit beta 2): ExTRI2 (2 up, 0 down); PMID 35581421
- WTAP (WT1 associated protein): ExTRI2; PMID 35304463
- AKT1 (AKT serine/threonine kinase 1): ExTRI2 (2 up, 0 down); PMID 25162518, 29028222
- CDH2 (cadherin 2): ExTRI2; PMID 28714030
- HMOX1 (heme oxygenase 1): GEREDB; PMID 20406991

Repressed targets (36):
- DMP1 (dentin matrix acidic phosphoprotein 1): ExTRI2; PMID 32208897
- DCTN6 (dynactin subunit 6): ExTRI2 (0 up, 2 down); PMID 29968419, 30650517
- CDKN1A (cyclin dependent kinase inhibitor 1A): ExTRI2; PMID 27548814
- TNFAIP3 (TNF alpha induced protein 3): ExTRI2 (0 up, 4 down); PMID 34763954
- NSUN2 (NOP2/Sun RNA methyltransferase 2): ExTRI2; PMID 38042059
- CASP3 (caspase 3): ExTRI2; PMID 29602065, 31682847
- ALPP (alkaline phosphatase, placental): ExTRI2; PMID 21604327
- KSR1 (kinase suppressor of ras 1): ExTRI2; PMID 34372882
- CDKN1C (cyclin dependent kinase inhibitor 1C): ExTRI2; PMID 27548814
- PGR (progesterone receptor): ExTRI2, NTNU Curated (0 up, 2 down); PMID 21348942
- PTEN (phosphatase and tensin homolog): SIGNOR (0 up, 2 down); PMID 31374292
- SOCS1 (suppressor of cytokine signaling 1): ExTRI2 (0 up, 5 down); PMID 27050510, 32075775, 33553139
- DSPP (dentin sialophosphoprotein): ExTRI2; PMID 32208897
- MOB3B (MOB kinase activator 3B): ExTRI2; PMID 33087165
- WNT6 (Wnt family member 6): ExTRI2 (0 up, 2 down); PMID 31061100
- CXCL12 (C-X-C motif chemokine ligand 12): ExTRI2; PMID 17320163
- HOXC8 (homeobox C8): ExTRI2 (1 up, 1 down); PMID 35509266
- CDKN1B (cyclin dependent kinase inhibitor 1B): ExTRI2; PMID 33436536
- TP53 (tumor protein p53): ExTRI2; PMID 30388705
- CUL4A (cullin 4A): ExTRI2; PMID 34109988
- BAX (BCL2 associated X, apoptosis regulator): ExTRI2; PMID 29602065
- CDH1 (cadherin 1): ExTRI2 (0 up, 3 down); PMID 28714030, 37722486, 26264242
- GFAP (glial fibrillary acidic protein): ExTRI2; PMID 29212818
- DKK1 (dickkopf Wnt signaling pathway inhibitor 1): ExTRI2; PMID 36347944
- MPC1 (mitochondrial pyruvate carrier 1): ExTRI2; PMID 33741422
- CD274 (CD274 molecule): ExTRI2; PMID 35051616
- BGLAP (bone gamma-carboxyglutamate protein): ExTRI2 (0 up, 2 down); PMID 21604327, 32208897
- IGF1R (insulin like growth factor 1 receptor): ExTRI2; PMID 29028222
- FBP1 (fructose-bisphosphatase 1): ExTRI2; PMID 37713600
- MIR433 (microRNA 433): ExTRI2 (1 up, 3 down); PMID 33621431
- SUZ12 (SUZ12 polycomb repressive complex 2 subunit): ExTRI2; PMID 32918895
- MIR495 (microRNA 495): ExTRI2; PMID 33087165
- ZEB1 (zinc finger E-box binding homeobox 1): ExTRI2 (0 up, 3 down); PMID 29324315
- PJA2 (praja ring finger ubiquitin ligase 2): ExTRI2; PMID 34372882
- SP7 (Sp7 transcription factor): ExTRI2 (0 up, 2 down); PMID 21604327, 32208897
- CDKN2A (cyclin dependent kinase inhibitor 2A): ExTRI2 (0 up, 3 down); PMID 36112263, 30650517

Targets with no sign in the literature, given a positive sign by the database's default rules (15):
- IGFBP4 (insulin like growth factor binding protein 4): ExTRI2; PMID 29028222
- IGFBP5 (insulin like growth factor binding protein 5): ExTRI2; PMID 29028222
- IL10 (interleukin 10): ExTRI2; PMID 32690657
- KDM5B (lysine demethylase 5B): ExTRI2; PMID 10616211
- MEIS1 (Meis homeobox 1): ExTRI2; PMID 32620764
- MTA1 (metastasis associated 1): ExTRI2; PMID 31682847
- MYD88 (MYD88 innate immune signal transduction adaptor): ExTRI2; PMID 31682847
- NLRP3 (NLR family pyrin domain containing 3): ExTRI2; PMID 32754863
- NRIP1 (nuclear receptor interacting protein 1): ExTRI2; PMID 29028222
- PTGS2 (prostaglandin-endoperoxide synthase 2): ExTRI2; PMID 31682847
- RUNX2 (RUNX family transcription factor 2): ExTRI2; PMID 27512956, 21604327
- SENP1 (SUMO specific peptidase 1): ExTRI2; PMID 34276383
- TLR4 (toll like receptor 4): ExTRI2; PMID 31682847
- TP73 (tumor protein p73): ExTRI2; PMID 35896939
- ZMYND8 (zinc finger MYND-type containing 8): ExTRI2; PMID 28572115

Regulator: KDM5A (lysine demethylase 5A)
